Equation: 2-dehydro-3-deoxy-6-phospho-D-gluconate = D-glyceraldehyde 3-phosphate + pyruvate
Left side:
- 2-dehydro-3-deoxy-6-phospho-D-gluconate [2-dehydro-3-deoxy-6-phosphonato-D-gluconate(3−)]: CHEBI:57569; formula C6H8O9P, charge -3; SMILES O=C([O-])C(=O)C[C@H](O)[C@H](O)COP(=O)([O-])[O-]
Right side:
- D-glyceraldehyde 3-phosphate [D-glyceraldehyde 3-phosphate(2−)]: CHEBI:59776; formula C3H5O6P, charge -2; SMILES O=C[C@H](O)COP(=O)([O-])[O-]
- pyruvate: CHEBI:15361; formula C3H3O3, charge -1; SMILES CC(=O)C(=O)[O-]
Reaction SMILES (left to right): O=C([O-])C(=O)C[C@H](O)[C@H](O)COP(=O)([O-])[O-]>>[H]C(=O)[C@H](O)COP(=O)([O-])[O-].CC(=O)C(=O)[O-]
Status: approved, chemically balanced.

Enzymes curated in Swiss-Prot (19 proteins, 19 organisms):
- Escherichia coli (strain K12): eda (P0A955; experimental; PMID:11342129, PMID:17962400, PMID:17981470)
- Picrophilus torridus (strain ATCC 700027 / DSM 9790 / JCM 10055 / NBRC 100828 / KAW 2/3): PTO1279 (Q6KZI8; experimental; PMID:20023024)
- Pseudoalteromonas atlantica (strain T6c / ATCC BAA-1087): Patl_0974 (Q15X88; experimental)
- Saccharolobus solfataricus (Sulfolobus solfataricus): (O54288; experimental; PMID:10527934, PMID:12824170)
- Saccharolobus solfataricus (strain ATCC 35092 / DSM 1617 / JCM 11322 / P2) (Sulfolobus solfataricus): eda (Q97U28; experimental; PMID:15869466)
- Salmonella typhimurium (strain 14028s / SGSC 2262): dgaF (D0ZLR2; experimental; PMID:23836865)
- Sulfolobus acidocaldarius (strain ATCC 33909 / DSM 639 / JCM 8929 / NBRC 15157 / NCIMB 11770): Saci_0225 (Q4JC35; experimental; PMID:17176250)
- Sulfurisphaera tokodaii (strain DSM 16993 / JCM 10545 / NBRC 100140 / 7) (Sulfolobus tokodaii): kdgA (F9VPG1; experimental; PMID:17176250)
- Thermoproteus tenax: kdgA (Q704D1; experimental; PMID:15869466, PMID:18186475)
- Zymomonas mobilis subsp. mobilis (strain ATCC 31821 / ZM4 / CP4): eda (Q00384; experimental; PMID:1809834)
- Bacillus subtilis (strain 168): kdgA (P50846; by similarity)
- Dickeya dadantii (strain 3937) (Erwinia chrysanthemi (strain 3937)): eda (P38448; by similarity)
- Escherichia coli O157:H7: eda (P0A957; by similarity)
- Escherichia coli O6:H1 (strain CFT073 / ATCC 700928 / UPEC): eda (P0A956; by similarity)
- Haemophilus influenzae (strain ATCC 51907 / DSM 11121 / KW20 / Rd): eda (P44480; by similarity)
- Pseudomonas aeruginosa (strain ATCC 15692 / DSM 22644 / CIP 104116 / JCM 14847 / LMG 12228 / 1C / PRS 101 / PAO1): eda (O68283; by similarity)
- Pseudomonas putida (Arthrobacter siderocapsulatus): eda (P00885; by similarity)
- Shigella flexneri: SF1860 (P0A958; by similarity)
- Treponema pallidum (strain DSM 117211 / Nichols): eda (O83578; by similarity)

Literature: PMID:10527934, PMID:29377793, PMID:14245411, PMID:16330030, PMID:5561473

Enzyme classification: EC 4.1.2.14, 2-dehydro-3-deoxy-phosphogluconate aldolase; EC 4.1.2.55, 2-dehydro-3-deoxy-phosphogluconate/2-dehydro-3-deoxy-6-phosphogalactonate aldolase
Gene Ontology function: GO:0008675 2-dehydro-3-deoxy-phosphogluconate aldolase activity
Cross-references: EcoCyc KDPGALDOL-RXN; MetaCyc KDPGALDOL-RXN; KEGG R05605
Rhea entry RHEA:17089.
